CNAG_00239 regulon
Cryptococcus neoformans H99, YEASTRACT+

Systematic name: CNAG_00239
Product: hypothetical protein
Targets: 990 genes: 0 with DNA binding evidence, 990 with expression evidence, 0 with both
Sign: positive means that the factor raises the gene's expression

RNA-seq analysis - WT vs TF Deletion (indirect evidence; PMID 31748248). Strain H99. Condition: Cells grown in liquid YPD (1% yeast extract, 2% peptone, 2% dextrose) overnight at 30°C. Overnight cultures subcultured into fresh YPD and incubated at 30°C until OD600 reached approximately 0.6 (mid-logarithmic phase). Genes positively regulated (743):
CNAG_00011, CNAG_00036, CNAG_07308, CNAG_00052, CNAG_00063, CNAG_00074, CNAG_00076, CNAG_00077, CNAG_00079, CNAG_00091, CNAG_00093, CNAG_07309, CNAG_00107, CNAG_00115, CNAG_00126, CNAG_00130, CNAG_00141, CNAG_00154, CNAG_00156, CNAG_00162, CNAG_00164, CNAG_07314, CNAG_00183, CNAG_07319, CNAG_07338,
CNAG_07339, CNAG_00239, CNAG_00249, CNAG_00254, CNAG_00261, CNAG_00262, CNAG_00264, CNAG_00274, CNAG_00275, CNAG_07347, CNAG_00301, CNAG_00302, CNAG_00315, CNAG_00332, CNAG_00346, CNAG_00399, CNAG_00400, CNAG_00407, CNAG_00413, CNAG_00433, CNAG_00442, CNAG_00453, CNAG_00454, CNAG_00456, CNAG_00480,
CNAG_00485, CNAG_00497, CNAG_00519, CNAG_00521, CNAG_00522, CNAG_07954, CNAG_00531, CNAG_00539, CNAG_00554, CNAG_00559, CNAG_00566, CNAG_00575, CNAG_00582, CNAG_00595, CNAG_00596, CNAG_00597, CNAG_00626, CNAG_00637, CNAG_00638, CNAG_00650, CNAG_00654, CNAG_00668, CNAG_00674, CNAG_00678, CNAG_00697,
CNAG_00699, CNAG_00701, CNAG_00707, CNAG_00717, CNAG_00727, CNAG_00730, CNAG_00732, CNAG_00737, CNAG_00758, CNAG_00791, CNAG_00807, CNAG_00813, CNAG_00815, CNAG_00834, CNAG_00848, CNAG_00851, CNAG_06800, CNAG_06791, CNAG_06781, CNAG_06771, CNAG_06770, CNAG_06759, CNAG_06758, CNAG_03595, CNAG_03667,
CNAG_03668, CNAG_03677, CNAG_03678, CNAG_03685, CNAG_03686, CNAG_03689, CNAG_03705, CNAG_03718, CNAG_03727, CNAG_03728, CNAG_07477, CNAG_03759, CNAG_03765, CNAG_03771, CNAG_03794, CNAG_03808, CNAG_03824, CNAG_03847, CNAG_03865, CNAG_03873, CNAG_03875, CNAG_07482, CNAG_03881, CNAG_03899, CNAG_03948,
CNAG_03958, CNAG_03974, CNAG_03983, CNAG_03991, CNAG_03992, CNAG_03994, CNAG_03995, CNAG_03997, CNAG_04016, CNAG_04027, CNAG_04041, CNAG_04043, CNAG_04070, CNAG_04076, CNAG_04077, CNAG_04090, CNAG_04091, CNAG_04098, CNAG_07498, CNAG_06963, CNAG_06962, CNAG_03082, CNAG_03060, CNAG_03058, CNAG_03041,
CNAG_03040, CNAG_03012, CNAG_03008, CNAG_03007, CNAG_03002, CNAG_02994, CNAG_02989, CNAG_02986, CNAG_02967, CNAG_02966, CNAG_02953, CNAG_07512, CNAG_02944, CNAG_02943, CNAG_02942, CNAG_02926, CNAG_02925, CNAG_02903, CNAG_02896, CNAG_02892, CNAG_02883, CNAG_02877, CNAG_02874, CNAG_02868, CNAG_02865,
CNAG_02864, CNAG_02857, CNAG_02852, CNAG_02851, CNAG_02849, CNAG_02843, CNAG_07519, CNAG_02834, CNAG_02822, CNAG_02815, CNAG_07522, CNAG_02800, CNAG_02790, CNAG_02777, CNAG_02752, CNAG_02751, CNAG_02722, CNAG_02701, CNAG_02697, CNAG_02692, CNAG_02691, CNAG_02690, CNAG_02685, CNAG_02683, CNAG_02673,
CNAG_02662, CNAG_02658, CNAG_02655, CNAG_07538, CNAG_07547, CNAG_07551, CNAG_07555, CNAG_07557, CNAG_07561, CNAG_02591, CNAG_02584, CNAG_02577, CNAG_02566, CNAG_07972, CNAG_06879, CNAG_06880, CNAG_06881, CNAG_06884, CNAG_06889, CNAG_06897, CNAG_06908, CNAG_06922, CNAG_06923, CNAG_06924, CNAG_06935,
CNAG_04934, CNAG_04938, CNAG_04944, CNAG_04953, CNAG_04958, CNAG_04963, CNAG_04970, CNAG_04981, CNAG_04987, CNAG_04991, CNAG_04992, CNAG_05003, CNAG_05077, CNAG_05095, CNAG_05096, CNAG_05097, CNAG_05115, CNAG_05119, CNAG_05130, CNAG_05138, CNAG_05155, CNAG_05158, CNAG_05170, CNAG_05181, CNAG_07822,
CNAG_05251, CNAG_05264, CNAG_05292, CNAG_05302, CNAG_05309, CNAG_05312, CNAG_06868, CNAG_06835, CNAG_06820, CNAG_01448, CNAG_01446, CNAG_01422, CNAG_01419, CNAG_01417, CNAG_01412, CNAG_01387, CNAG_01386, CNAG_01368, CNAG_01367, CNAG_01348, CNAG_01344, CNAG_01341, CNAG_01283, CNAG_01275, CNAG_01272,
CNAG_01261, CNAG_01239, CNAG_01231, CNAG_01223, CNAG_07434, CNAG_01155, CNAG_01154, CNAG_01138, CNAG_01131, CNAG_01125, CNAG_01112, CNAG_01102, CNAG_01097, CNAG_01090, CNAG_01082, CNAG_01078, CNAG_01074, CNAG_01047, CNAG_01044, CNAG_01043, CNAG_01031, CNAG_01027, CNAG_01022, CNAG_01014, CNAG_01007,
CNAG_01004, CNAG_00995, CNAG_00984, CNAG_00981, CNAG_00979, CNAG_00961, CNAG_00932, CNAG_00919, CNAG_00897, CNAG_00893, CNAG_00886, CNAG_00879, CNAG_00876, CNAG_00873, CNAG_00872, CNAG_00866, CNAG_07457, CNAG_02550, CNAG_02549, CNAG_02543, CNAG_02542, CNAG_02540, CNAG_02527, CNAG_02526, CNAG_02510,
CNAG_02508, CNAG_02493, CNAG_07625, CNAG_02479, CNAG_02473, CNAG_02470, CNAG_02460, CNAG_07629, CNAG_02444, CNAG_02438, CNAG_02435, CNAG_02424, CNAG_02417, CNAG_02413, CNAG_07631, CNAG_02398, CNAG_02395, CNAG_02387, CNAG_02362, CNAG_02361, CNAG_02360, CNAG_02355, CNAG_02351, CNAG_02347, CNAG_02335,
CNAG_02327, CNAG_02325, CNAG_02323, CNAG_02312, CNAG_02300, CNAG_02297, CNAG_02264, CNAG_02263, CNAG_07644, CNAG_02230, CNAG_02226, CNAG_02211, CNAG_02210, CNAG_02201, CNAG_02200, CNAG_02188, CNAG_02182, CNAG_02129, CNAG_02109, CNAG_02093, CNAG_02090, CNAG_02088, CNAG_02085, CNAG_02079, CNAG_02076,
CNAG_02072, CNAG_02071, CNAG_02070, CNAG_02069, CNAG_02063, CNAG_02058, CNAG_02055, CNAG_02054, CNAG_02049, CNAG_02048, CNAG_02047, CNAG_07649, CNAG_02041, CNAG_02030, CNAG_02029, CNAG_06533, CNAG_06541, CNAG_06560, CNAG_06574, CNAG_06576, CNAG_06577, CNAG_06578, CNAG_06600, CNAG_06602, CNAG_06606,
CNAG_06614, CNAG_06623, CNAG_06632, CNAG_06638, CNAG_06668, CNAG_06673, CNAG_07990, CNAG_06698, CNAG_05682, CNAG_05683, CNAG_05684, CNAG_05685, CNAG_05686, CNAG_05697, CNAG_05732, CNAG_05739, CNAG_05743, CNAG_05785, CNAG_05795, CNAG_05799, CNAG_05813, CNAG_05818, CNAG_05836, CNAG_05864, CNAG_05867,
CNAG_05871, CNAG_05872, CNAG_05873, CNAG_05874, CNAG_05913, CNAG_05914, CNAG_05915, CNAG_05930, CNAG_05931, CNAG_05939, CNAG_05940, CNAG_07684, CNAG_07690, CNAG_07695, CNAG_03084, CNAG_03114, CNAG_03140, CNAG_03142, CNAG_03143, CNAG_03146, CNAG_03154, CNAG_03161, CNAG_03178, CNAG_03194, CNAG_03213,
CNAG_03227, CNAG_03228, CNAG_03232, CNAG_03268, CNAG_03333, CNAG_03372, CNAG_03376, CNAG_03381, CNAG_03389, CNAG_03408, CNAG_03438, CNAG_07733, CNAG_03454, CNAG_03461, CNAG_03463, CNAG_03485, CNAG_03492, CNAG_03495, CNAG_03502, CNAG_03516, CNAG_03524, CNAG_03525, CNAG_07745, CNAG_03545, CNAG_03563,
CNAG_03564, CNAG_03565, CNAG_03566, CNAG_03572, CNAG_03573, CNAG_06993, CNAG_07752, CNAG_04101, CNAG_04105, CNAG_04106, CNAG_04107, CNAG_04139, CNAG_04140, CNAG_04141, CNAG_04163, CNAG_04167, CNAG_04185, CNAG_04188, CNAG_04195, CNAG_04200, CNAG_04202, CNAG_04206, CNAG_04208, CNAG_04217, CNAG_04248,
CNAG_07763, CNAG_04253, CNAG_04256, CNAG_04265, CNAG_04275, CNAG_04283, CNAG_04288, CNAG_04313, CNAG_04314, CNAG_04315, CNAG_04322, CNAG_04323, CNAG_04324, CNAG_04326, CNAG_04338, CNAG_04339, CNAG_04353, CNAG_04361, CNAG_04373, CNAG_04386, CNAG_07765, CNAG_04409, CNAG_07770, CNAG_04443, CNAG_04474,
CNAG_04475, CNAG_04485, CNAG_07775, CNAG_04504, CNAG_04515, CNAG_04516, CNAG_04517, CNAG_06999, CNAG_04927, CNAG_04926, CNAG_04920, CNAG_04908, CNAG_04903, CNAG_04887, CNAG_04886, CNAG_04858, CNAG_04857, CNAG_04849, CNAG_04846, CNAG_04833, CNAG_04816, CNAG_04807, CNAG_04794, CNAG_04789, CNAG_04773,
CNAG_04756, CNAG_04755, CNAG_04751, CNAG_04747, CNAG_04746, CNAG_04744, CNAG_04737, CNAG_04736, CNAG_04735, CNAG_04730, CNAG_04727, CNAG_04707, CNAG_04705, CNAG_04687, CNAG_07856, CNAG_04659, CNAG_04658, CNAG_04657, CNAG_04656, CNAG_04635, CNAG_04634, CNAG_04632, CNAG_04631, CNAG_04622, CNAG_04606,
CNAG_04589, CNAG_04587, CNAG_04567, CNAG_04561, CNAG_07867, CNAG_01464, CNAG_01466, CNAG_01481, CNAG_01493, CNAG_01529, CNAG_01539, CNAG_01541, CNAG_01558, CNAG_01559, CNAG_01572, CNAG_01574, CNAG_01584, CNAG_01585, CNAG_01605, CNAG_07594, CNAG_01621, CNAG_01622, CNAG_01635, CNAG_01683, CNAG_01686,
CNAG_01690, CNAG_01691, CNAG_01701, CNAG_01713, CNAG_01723, CNAG_01728, CNAG_01735, CNAG_01737, CNAG_01744, CNAG_01745, CNAG_01750, CNAG_01751, CNAG_01753, CNAG_01761, CNAG_01803, CNAG_01821, CNAG_01823, CNAG_01846, CNAG_01847, CNAG_01865, CNAG_01868, CNAG_01889, CNAG_01892, CNAG_01893, CNAG_01895,
CNAG_01896, CNAG_01905, CNAG_01915, CNAG_01920, CNAG_01921, CNAG_01924, CNAG_01925, CNAG_01930, CNAG_01939, CNAG_01942, CNAG_01947, CNAG_01949, CNAG_01970, CNAG_01986, CNAG_02000, CNAG_02006, CNAG_02008, CNAG_07619, CNAG_05994, CNAG_06021, CNAG_06034, CNAG_06050, CNAG_06051, CNAG_06064, CNAG_06067,
CNAG_07902, CNAG_06074, CNAG_06085, CNAG_06098, CNAG_06109, CNAG_06121, CNAG_06134, CNAG_06151, CNAG_06163, CNAG_06164, CNAG_06169, CNAG_06190, CNAG_06191, CNAG_06200, CNAG_06201, CNAG_06202, CNAG_06205, CNAG_06207, CNAG_06213, CNAG_06214, CNAG_06220, CNAG_06232, CNAG_06238, CNAG_06240, CNAG_06241,
CNAG_06242, CNAG_06260, CNAG_06267, CNAG_07923, CNAG_06272, CNAG_06282, CNAG_06290, CNAG_06291, CNAG_06294, CNAG_06297, CNAG_06298, CNAG_06301, CNAG_06302, CNAG_06334, CNAG_06336, CNAG_06339, CNAG_06344, CNAG_06347, CNAG_06354, CNAG_06364, CNAG_06372, CNAG_06374, CNAG_06381, CNAG_06388, CNAG_06396,
CNAG_06404, CNAG_06422, CNAG_06427, CNAG_06428, CNAG_06432, CNAG_07939, CNAG_06437, CNAG_06453, CNAG_07941, CNAG_07943, CNAG_06493, CNAG_06497, CNAG_05333, CNAG_05336, CNAG_05349, CNAG_05375, CNAG_05377, CNAG_05383, CNAG_05387, CNAG_05388, CNAG_05390, CNAG_05408, CNAG_05410, CNAG_05411, CNAG_05419,
CNAG_05449, CNAG_05458, CNAG_05522, CNAG_05590, CNAG_05591, CNAG_05592, CNAG_05598, CNAG_05602, CNAG_05607, CNAG_05608, CNAG_05616, CNAG_05632, CNAG_05639, CNAG_05643, CNAG_05652, CNAG_05654, CNAG_05657, CNAG_05665

RNA-seq analysis - WT vs TF Deletion (indirect evidence; PMID 31748248). Strain H99. Condition: Cells grown in liquid YPD (1% yeast extract, 2% peptone, 2% dextrose) overnight at 30°C. Overnight cultures subcultured into fresh YPD and incubated at 30°C until OD600 reached approximately 0.6 (mid-logarithmic phase). Genes negatively regulated (247):
CNAG_00031, CNAG_00078, CNAG_07312, CNAG_00122, CNAG_00127, CNAG_00161, CNAG_00177, CNAG_07335, CNAG_00235, CNAG_00240, CNAG_00276, CNAG_00336, CNAG_00358, CNAG_00406, CNAG_00451, CNAG_00462, CNAG_00532, CNAG_00537, CNAG_00550, CNAG_00600, CNAG_00607, CNAG_00677, CNAG_00711, CNAG_00720, CNAG_00735,
CNAG_00742, CNAG_00750, CNAG_00756, CNAG_00800, CNAG_00820, CNAG_00836, CNAG_00843, CNAG_06780, CNAG_06776, CNAG_06749, CNAG_06729, CNAG_06725, CNAG_07464, CNAG_06708, CNAG_06707, CNAG_03623, CNAG_03695, CNAG_03717, CNAG_03720, CNAG_03735, CNAG_03755, CNAG_03772, CNAG_03857, CNAG_03894, CNAG_03896,
CNAG_03962, CNAG_03984, CNAG_03985, CNAG_04038, CNAG_07491, CNAG_04072, CNAG_03071, CNAG_03050, CNAG_03047, CNAG_03043, CNAG_03020, CNAG_03016, CNAG_02867, CNAG_02826, CNAG_02803, CNAG_02775, CNAG_02664, CNAG_07542, CNAG_07548, CNAG_07549, CNAG_07554, CNAG_02603, CNAG_02600, CNAG_02587, CNAG_06910,
CNAG_04949, CNAG_04960, CNAG_07797, CNAG_07798, CNAG_04988, CNAG_05017, CNAG_05021, CNAG_05022, CNAG_07803, CNAG_05028, CNAG_05122, CNAG_05147, CNAG_05154, CNAG_05318, CNAG_05320, CNAG_05321, CNAG_07830, CNAG_05329, CNAG_06860, CNAG_06813, CNAG_01401, CNAG_01354, CNAG_01353, CNAG_01288, CNAG_01287,
CNAG_01281, CNAG_01267, CNAG_01264, CNAG_01240, CNAG_01172, CNAG_01119, CNAG_01118, CNAG_01113, CNAG_01019, CNAG_00911, CNAG_00869, CNAG_07458, CNAG_02554, CNAG_02517, CNAG_02491, CNAG_02481, CNAG_02480, CNAG_07627, CNAG_02429, CNAG_02366, CNAG_02345, CNAG_02307, CNAG_02299, CNAG_07642, CNAG_02270,
CNAG_02220, CNAG_02065, CNAG_02034, CNAG_07651, CNAG_06537, CNAG_06538, CNAG_06555, CNAG_06568, CNAG_06570, CNAG_06650, CNAG_06654, CNAG_05755, CNAG_05757, CNAG_05773, CNAG_05810, CNAG_05823, CNAG_05841, CNAG_05885, CNAG_05901, CNAG_05908, CNAG_05910, CNAG_07706, CNAG_03168, CNAG_03206, CNAG_03215,
CNAG_03229, CNAG_03231, CNAG_03263, CNAG_03269, CNAG_03284, CNAG_03308, CNAG_03341, CNAG_03346, CNAG_03387, CNAG_03393, CNAG_03414, CNAG_03420, CNAG_03442, CNAG_03473, CNAG_03478, CNAG_03504, CNAG_03552, CNAG_03589, CNAG_04142, CNAG_07997, CNAG_04210, CNAG_04229, CNAG_04230, CNAG_04236, CNAG_04289,
CNAG_04309, CNAG_04329, CNAG_04402, CNAG_04417, CNAG_04447, CNAG_04469, CNAG_04470, CNAG_04529, CNAG_07782, CNAG_04919, CNAG_04901, CNAG_04896, CNAG_04892, CNAG_04873, CNAG_04863, CNAG_04862, CNAG_04855, CNAG_04850, CNAG_04810, CNAG_04783, CNAG_04777, CNAG_04605, CNAG_04581, CNAG_04571, CNAG_07866,
CNAG_01577, CNAG_01592, CNAG_01710, CNAG_08006, CNAG_01844, CNAG_01858, CNAG_01908, CNAG_01934, CNAG_01965, CNAG_01996, CNAG_02010, CNAG_06956, CNAG_06003, CNAG_06094, CNAG_06126, CNAG_06127, CNAG_07908, CNAG_06221, CNAG_06246, CNAG_06252, CNAG_07008, CNAG_06985, CNAG_06307, CNAG_06324, CNAG_06341,
CNAG_06345, CNAG_06383, CNAG_06424, CNAG_06433, CNAG_06492, CNAG_06516, CNAG_08020, CNAG_05346, CNAG_05357, CNAG_05359, CNAG_05379, CNAG_08024, CNAG_05436, CNAG_05453, CNAG_05468, CNAG_08026, CNAG_05515, CNAG_05541, CNAG_05583, CNAG_05651, CNAG_05653, CNAG_05655
